Schematic model to explain our study
AMPK Limits MNNG-Induced Parthanatos by Inhibiting BH3-Only Protein Bim. Shuhei Hamano, et al. Int J Mol Sci. 2025 Nov;26(21). PMC12609621, F7

A schematic model to explain our study. MNNG induces parthanatos through both BAX/BAK- and Bim-dependent pathways. Meanwhile, MNNG causes PARP-1-dependent rapid ATP depletion, leading to the activation of AMPK. Interestingly, activated AMPK suppresses the upregulation of Bim induced by MNNG, possibly at the protein level, and thereby limits Bim-dependent parthanatos. In the absence of the AMPK activation, upregulated Bim individually promotes MNNG-induced MOMP, and therefore induces parthanatos independently of BAX and BAK. ATP↓: ATP depletion. ↓ Δψm: Decrease in mitochondrial membrane potential

Possible Homo sapiens genes, matched automatically to the figure's text: ATP8A2, BAX, BAK1, AIFM1, BCL2, PARP1, BCL2L11
